Hpse2 (MGI:MGI:2685814)
GO-CAM causal activity model. Organism: Mus musculus.

Annotated activities:
- Hpse2 acts causally upstream of or within extracellular matrix organization (occurs in bladder) [PMID 25510506]
- Hpse2 acts causally upstream of or within positive regulation of cell population proliferation [PMID 25510506]